Curated chemical-gene interactions, Comparative Toxicogenomics Database
Organism: Homo sapiens

The compound results in decreased activity of protein:
- WNT7A (PMID 25174399)

Compound: NSC 668036 (MeSH C534585)
